SIRT3 (sirtuin 3)
Signalling relations curated in SPIKE. Organism: Homo sapiens.

- Member of: Sirtuins (family)
- Downstream: SIRT3 activates (+) the regulation of BAX by XRCC6 by deacetylation, acting on XRCC6 [Sundaresan 2008, PMID 18710944]
- Interacts with: ATP5PF (IP) [PMID 19343720]; PDSS2 (Y2H) [PMID 16169070]; PEX5 (IP) [PMID 16189514]; DNM1L (IP) [PMID 16169070]; FOXO3 (IP) [PMID 18781224]